Organism: Mus musculus
Assembly: Heteroheptamer

Components:
- Gp5 (Platelet glycoprotein V, UniProt O08742), 1 copy
- Gp1ba (Platelet glycoprotein Ib alpha chain, UniProt O35930), 2 copies
- Gp9 (Platelet glycoprotein IX, UniProt O88186), 2 copies
- Gp1bb (Platelet glycoprotein Ib beta chain, UniProt P56400), 2 copies

Ligands: P-selectin (Q01102); High molecular weight kininogen (O08677); Thrombin (P19221); Coagulation factor XI (Q91Y47); Coagulation factor XII (Q80YC5); Thrombospondin; von Willebrand factor (Q8CIZ8)
Evidence: biological system reconstruction evidence based on inference from background scientific knowledge used in manual assertion (ECO:0005547)
References: PMID 23336709, PMID 25297919

Complex: Glycoprotein Ib-IX-V complex
Complex Portal accession: CPX-115
Also called: CD42; GPIb-V-IX complex; GPIb-IX-V complex

Serves as a receptor for many proteins involved in hemostasis and thrombosis, such as von Willebrand factor (VWF). Through its interaction with VWF immobilized at the damaged blood vessel wall, the GP Ib-IX-V complex mediates the initial tethering and rolling of circulating platelets to the injury site. The rolling reduces platelet velocity and prolongs the contact time with components of the cell matrix, facilitating platelet activation and subsequent integrin-mediated firm attachment. Ligation of VWF to the complex sends an activating signal into the platelet, which helps to activate platelet integrin alphaIIb-beta3 (CPX-1799), and induces calcium mobilization, the rearrangement of the cytoskeleton, granule release and platelet aggregation.

Properties: Expressed exclusively on the platelet membrane with approximately 25,000 copies of this receptor per platelet. GP1BA is linked through membrane-proximal disulfide bonds to two GP1BB molecules. The disulfide-linked complex, also known as GP Ib, interacts noncovalently but tightly with GP IX. The resulting GP Ib-IX complex is associated more loosely to GP V with an apparent 2:1 stoichiometry, and may represent a distinct complex with specific ligands.

Gene Ontology: glycoprotein Ib-IX-V complex (GO:1990779); megakaryocyte development (GO:0035855); blood coagulation (GO:0007596); blood coagulation, intrinsic pathway (GO:0007597); positive regulation of platelet activation (GO:0010572); release of sequestered calcium ion into cytosol (GO:0051209); transmembrane signaling receptor activity (GO:0004888)